Curated chemical-gene interactions, Comparative Toxicogenomics Database
Organism: Rattus norvegicus

Interactions in context:
- the compound affects the reaction [Paraquat results in increased expression of CCL2 mRNA] (PMID 21921364)
- the compound affects the reaction [Paraquat results in increased expression of COL1A1 mRNA] (PMID 21921364)
- the compound affects the reaction [Paraquat results in increased expression of COL3A1 mRNA] (PMID 21921364)
- the compound affects the reaction [Paraquat results in increased expression of MMP2 mRNA] (PMID 21921364)
- the compound inhibits the reaction [Paraquat results in increased activity of MPO protein] (PMID 21921364)
- the compound inhibits the reaction [Paraquat results in decreased expression of SFTPA1 protein] (PMID 16824340)
- the compound affects the reaction [Paraquat results in increased expression of TGFB1 mRNA] (PMID 21921364)
- the compound affects the reaction [Paraquat results in increased expression of TIMP2 mRNA] (PMID 21921364)
- the compound affects the reaction [Paraquat results in increased expression of TNF mRNA] (PMID 21921364)

Compound: Ambroxol (MeSH D000551)
